Erythromycin
Rattus norvegicus, Comparative Toxicogenomics Database, MeSH D004917

Interactions in context:
- ABCB1 protein affects the transport of Erythromycin (PMID 15304119)
- [Diphenhydramine results in decreased activity of HRH1 protein] which results in decreased susceptibility to Erythromycin (PMID 12856827)

Effects on cell and tissue processes:
- Erythromycin promotes the reaction [M8OI compound results in decreased cellular metabolic process], in Pancreas, Cell Line (PMID 36603777)
- [Dexamethasone results in increased erythromycin metabolic process] which results in decreased methylation of Erythromycin, in Lymphocytes (PMID 16844145)
- [Dexamethasone results in increased erythromycin metabolic process] which results in decreased methylation of Erythromycin, in Liver (PMID 16673044, 16844145)
- [Dexamethasone results in increased erythromycin metabolic process] which results in decreased methylation of Erythromycin, in Brain (PMID 16673044)
- Ketoconazole inhibits the reaction [[Dexamethasone results in increased erythromycin metabolic process] which results in decreased methylation of Erythromycin], in Lymphocytes (PMID 16844145)
- Ketoconazole inhibits the reaction [[Pregnenolone Carbonitrile results in increased erythromycin metabolic process] which results in decreased methylation of Erythromycin], in Brain (PMID 16673044)
- Ketoconazole inhibits the reaction [[Pregnenolone Carbonitrile results in increased erythromycin metabolic process] which results in decreased methylation of Erythromycin], in Liver (PMID 16673044)
- [Ketoconazole results in decreased erythromycin metabolic process] which results in increased methylation of Erythromycin, in Lymphocytes (PMID 16844145)
- [Ketoconazole results in decreased erythromycin metabolic process] which results in increased methylation of Erythromycin, in Brain (PMID 16673044)
- [Ketoconazole results in decreased erythromycin metabolic process] which results in increased methylation of Erythromycin, in Liver (PMID 16673044)
- [Phenobarbital results in increased erythromycin metabolic process] which results in decreased methylation of Erythromycin, in Lymphocytes (PMID 16844145)
- [Phenobarbital results in increased erythromycin metabolic process] which results in decreased methylation of Erythromycin, in Liver (PMID 16844145)
- [Pregnenolone Carbonitrile results in increased erythromycin metabolic process] which results in decreased methylation of Erythromycin, in Brain (PMID 16673044)
- [Pregnenolone Carbonitrile results in increased erythromycin metabolic process] which results in decreased methylation of Erythromycin, in Liver (PMID 16673044)
- Proadifen inhibits the reaction [[Dexamethasone results in increased erythromycin metabolic process] which results in decreased methylation of Erythromycin], in Lymphocytes (PMID 16844145)
- Proadifen inhibits the reaction [[Pregnenolone Carbonitrile results in increased erythromycin metabolic process] which results in decreased methylation of Erythromycin], in Brain (PMID 16673044)
- Proadifen inhibits the reaction [[Pregnenolone Carbonitrile results in increased erythromycin metabolic process] which results in decreased methylation of Erythromycin], in Liver (PMID 16673044)
- [Proadifen results in decreased erythromycin metabolic process] which results in increased methylation of Erythromycin, in Lymphocytes (PMID 16844145)
- [Proadifen results in decreased erythromycin metabolic process] which results in increased methylation of Erythromycin, in Brain (PMID 16673044)
- [Proadifen results in decreased erythromycin metabolic process] which results in increased methylation of Erythromycin, in Liver (PMID 16673044)
